A compound

## Properties
  Formula: C4H12N
  Exact mass: 74.0970
  Mol weight: 74.15

## Reactions
  this compound + Co(I) corrinoid protein <=> Trimethylamine + Methyl-Co(III) corrinoid protein (R10017, EC 2.1.1.252)

This compound is Tetramethylammonium.
KEGG compound C20292
Also called: Tetramethylammonium ion

## Cross-references
  PubChem: 163312032
  PDB-CCD: TMA[PDBj]
